# BORA
Type: protein
Organism: Homo sapiens
Identifier: Q6PGQ7
Protein name: Protein aurora borealis

Curated causal relations that act on it:
- CyclinA2/CDK1 (complex: CDK1, CCNA2) up-regulates the activity of BORA by phosphorylation.
  Evidence (PMID 29870721; Homo sapiens): The active cyclin A/cdk1 complex phosphorylates Bora and promotes Plx1 activation
- CyclinB/CDK1 (complex: CDK1, CCNB1) up-regulates the activity of BORA by phosphorylation.
  Evidence (PMID 18521620; Homo sapiens): Our data additionally identify the cdk1 site s252 as critical for the recruitment of plk1 to hbora. collectively, our findings lead us to propose that hbora contributes to integrate the functions of three major mitotic kinases, cdk1, plk1, and aurora a.
- GSK3B (Glycogen synthase kinase-3 beta) up-regulates BORA by phosphorylation at Ser278 (PISSPTFsPIEFQIG), Ser274 (TSPSPISsPTFSPIE).
  Evidence (PMID 23442801; Homo sapiens): It suggests that gsk3_ activity is required for hbora-mediated mitotic entry through ser274 and ser278 phosphorylation
- PLK1 (Serine/threonine-protein kinase PLK1) down-regulates BORA by phosphorylation at Thr501 (QMDSGYNtQNCGSNI), Ser497 (SSNIQMDsGYNTQNC).
  Evidence (PMID 18378770; Homo sapiens): Following cdk1-dependent recruitment, plk1 triggers hbora destruction by phosphorylating a recognition site for scf(beta-trcp).
  Evidence (PMID 18521620; Homo sapiens): Following cdk1-dependent recruitment, plk1 triggers hbora destruction by phosphorylating a recognition site for scf(beta-trcp).